Richards2016 - Genome-scale metabolic reconstruction of Methanococcus maripaludis (iMR539) (BioModels BIOMD0000001099): Coenzyme B Biosynthesis
Organism: Methanococcus maripaludis
17 reactions and 4 genes.

1. alpha-ketoglutarate:CoA ligase (rxn10434[c0]), EC 4.1.3.-
   Acetyl-CoA + 2-Oxoglutarate <-> H+ + CoA + trans-homoaconitate  (cytosol)
   Genes: MMP0153

2. trans-homoaconitate hydrolase (rxn10608[c0])
   H2O + trans-homoaconitate <-> S-homocitrate  (cytosol)

3. (S)-homocitrate dehydratase (rxn10599[c0])
   S-homocitrate <-> H2O + cis-Homoaconitate  (cytosol)

4. cis-homoaconitate hydrolase (rxn10472[c0])
   H2O + cis-Homoaconitate <-> threo-isohomocitrate  (cytosol)
   Genes: MMP1480 and MMP0381

5. threo-isohomocitrate dehydrogenase (rxn10612[c0])
   NAD + threo-isohomocitrate <-> CO2 + NADH + 2-oxohexanedioic acid  (cytosol)
   Genes: MMP0880

6. alpha-ketoadipate:CoA ligase (rxn10433[c0])
   Acetyl-CoA + H2O + 2-oxohexanedioic acid <-> H+ + CoA + (R)-(homo)2citrate  (cytosol)
   Genes: MMP0153

7. (R)-(homo)2citrate dehydratase (rxn10595[c0]), EC 4.2.1.114
   (R)-(homo)2citrate <-> H2O + cis-(homo)2aconitate  (cytosol)
   Genes: MMP1480 and MMP0381

8. cis-(homo)2aconitate hydrolase (rxn10468[c0]), EC 4.2.1.114
   H2O + cis-(homo)2aconitate <-> (-)threo-iso(homo)2citrate  (cytosol)
   Genes: MMP1480 and MMP0381

9. threo-iso(homo)2citrate dehydrogenase (rxn10610[c0])
   NAD + (-)threo-iso(homo)2citrate <-> CO2 + NADH + 2-oxoheptanedioic acid  (cytosol)
   Genes: MMP0880

10. alpha-ketopimelate:CoA ligase (rxn10435[c0])
   Acetyl-CoA + H2O + 2-oxoheptanedioic acid <-> H+ + CoA + (R)-(homo)3citrate  (cytosol)
   Genes: MMP0153

11. (R)-(homo)3citrate dehydratase (rxn10596[c0]), EC 4.2.1.114
   (R)-(homo)3citrate <-> H2O + cis-(homo)3aconitate  (cytosol)
   Genes: MMP1480 and MMP0381

12. cis-(homo)3aconitate hydrolase (rxn10469[c0]), EC 4.2.1.114
   H2O + cis-(homo)3aconitate <-> (-)threo-iso(homo)3citrate  (cytosol)
   Genes: MMP1480 and MMP0381

13. threo-iso(homo)3citrate dehydrogenase (rxn10611[c0])
   NAD + (-)threo-iso(homo)3citrate <-> CO2 + NADH + 2-Oxosuberate  (cytosol)
   Genes: MMP0880

14. rxn11855 (rxn11855[c0])
   H+ + 2-Oxosuberate <-> CO2 + 7-oxoheptanoic acid  (cytosol)

15. 7-mercaptoheptanoate synthase (rxn10424[c0])
   H+ + NADH + L-Cysteine + 7-oxoheptanoic acid <-> NAD + L-Serine + 7-mercaptoheptanoic acid  (cytosol)

16. 7-mercaptoheptanoylthreonine synthase (rxn10425[c0])
   L-Threonine + ATP + 7-mercaptoheptanoic acid <-> H+ + Phosphate + ADP + 7-mercaptoheptanoylthreonine  (cytosol)

17. Coenzyme B synthase (rxn10475[c0]), EC 2.7.1.-
   ATP + 7-mercaptoheptanoylthreonine <-> ADP + HTP  (cytosol)

Genes: MMP0153, MMP1480, MMP0381, MMP0880